pathway: Flavonoid biosynthesis

ModelSEED model template for archaea, version 6. Each reaction is followed by the functional roles that bring it into a model.

NADP + cis-3,4-Leucopelargonidin <=> NADPH + H+ + Aromadendrin (rxn02238; conditional)
NADPH + O2 + H+ + Aromadendrin => H2O + NADP + Taxifolin (rxn02239; conditional)
O2 + 2-Oxoglutarate + Taxifolin => H2O + CO2 + Succinate + H+ + Quercetin (rxn01559; conditional)
NADP + Resivit <=> NADPH + H+ + Taxifolin (rxn02598; conditional)
NADPH + O2 + H+ + Taxifolin => H2O + NADP + Ampelopsin (rxn02601; conditional)
O2 + 2-Oxoglutarate + Ampelopsin => H2O + CO2 + Succinate + H+ + Myricetin (rxn04394; conditional)
O2 + 2-Oxoglutarate + cis-3,4-Leucopelargonidin => 2 H2O + CO2 + Succinate + 2 H+ + Pelargonidin (rxn02979; conditional)
NADPH + O2 + H+ + p-Coumaroyl quinic acid => H2O + NADP + Chlorogenate (rxn03016; conditional)
Quinate + Caffeoyl-CoA => CoA + Chlorogenate (rxn01429; conditional)
NADP + Luteoforol <=> NADPH + H+ + Eriodictyol (rxn03352; conditional)
O2 + 2-Oxoglutarate + Eriodictyol => H2O + CO2 + Succinate + Luteolin (rxn02564; conditional)
NADPH + O2 + Luteolin => H2O + NADP + Quercetin (rxn04393; conditional)
O2 + 2-Oxoglutarate + Resivit => 2 H2O + CO2 + Succinate + 2 H+ + IdB 1027 (rxn03411; conditional)
O2 + 2-Oxoglutarate + Leucodelphinidin => 2 H2O + CO2 + Succinate + 2 H+ + Ephdine (rxn03412; conditional)
NADP + Leucodelphinidin <=> NADPH + H+ + Ampelopsin (rxn03413; conditional)
O2 + 2-Oxoglutarate + Resivit => H2O + CO2 + Succinate + Taxifolin (rxn03989; conditional)
NADPH + H+ + Resivit <=> H2O + NADP + Cianidanol (rxn04387; conditional)
NADPH + H+ + Leucodelphinidin <=> H2O + NADP + (+)-Gallocatechin (rxn04388; conditional)
O2 + 2-Oxoglutarate + cis-3,4-Leucopelargonidin => H2O + CO2 + Succinate + Aromadendrin (rxn04395; conditional)
O2 + 2-Oxoglutarate + Aromadendrin => H2O + CO2 + Succinate + Luteolin (rxn02241; conditional)
NADPH + H+ + cis-3,4-Leucopelargonidin <=> H2O + NADP + Afzelechin (rxn04466; conditional)
4-Coumaroyl-CoA + Quinate => CoA + p-Coumaroyl quinic acid (rxn05136; conditional)
3 H+ + 3 Malonyl-CoA + 4-Coumaroyl-CoA => 4 CoA + 3 CO2 + Isosalipurpol (rxn01179; conditional)
  requires: naringenin-chalcone synthase (EC 2.3.1.74) OR Chalcone synthase (EC 2.3.1.74)
Naringenin <=> Isosalipurpol (rxn01769; conditional)
NADPH + O2 + H+ + Naringenin => H2O + NADP + Eriodictyol (rxn01765; conditional)
O2 + 2-Oxoglutarate + Eriodictyol => CO2 + Succinate + Taxifolin (rxn02602; conditional)
3 H+ + 3 Malonyl-CoA + Cinnamoyl-CoA => 4 CoA + 3 CO2 + Pinocembrin chalcone (rxn07777; conditional)
Pinocembrin chalcone <=> Pinocembrin (rxn07780; conditional)
O2 + 2-Oxoglutarate + Pinocembrin => CO2 + Succinate + Pinobanksin (rxn07783; conditional)
O2 + 2-Oxoglutarate + Pinobanksin => H2O + CO2 + Succinate + H+ + Galangin (rxn07871; conditional)
3 H+ + 3 Malonyl-CoA + Feruloyl-CoA => 4 CoA + 3 CO2 + Homoeriodictyol chalcone (rxn07779; conditional)
Homoeriodictyol chalcone <=> Homoeriodictyol (rxn07782; gapfilling)
Butein <=> Butin (rxn07785; conditional)
O2 + 2-Oxoglutarate + Butin => CO2 + Succinate + Fustin (rxn07787; conditional)
NADP + Fisetinin-3,4-diol <=> NADPH + H+ + Fustin (rxn07789; conditional)
NADP + 5-Deoxyleucopelargonidin <=> NADPH + H+ + Garbanzol (rxn07788; conditional)
NADPH + O2 + H+ + Garbanzol => H2O + NADP + Fustin (rxn07822; conditional)
O2 + THC 4'-glucoside => H2O + Aureusidin 6-O-glucoside (rxn07798; conditional)
O2 + PHC 4'-O-glucoside => H2O + Bracteatin 6-O-glucoside (rxn07799; conditional)
O2 + 2 PHC 4'-O-glucoside => 2 H2O + 2 Aureusidin 6-O-glucoside (rxn07800; conditional)
UDP-glucose + Hesperetin <=> UDP + Hesperetin 7-O-glucoside (rxn07811; conditional)
UDP-L-rhamnose + Hesperetin 7-O-glucoside <=> UDP + Neohesperidin (rxn07812; conditional)
2 NADP + epi-Afzelechin <=> 2 NADPH + 4 H+ + Pelargonidin (rxn11670; conditional)
2 NADP + (-)-Epicatechin <=> 2 NADPH + 4 H+ + IdB 1027 (rxn11671; conditional)
2 NADP + (-)-Epigallocatechin <=> 2 NADPH + 4 H+ + Ephdine (rxn11672; conditional)
NADPH + O2 + H+ + Cinnamoyl-CoA => H2O + NADP + 4-Coumaroyl-CoA (rxn14020; conditional)
4-Coumaroyl-CoA + Shikimate => CoA + 4-Coumaroylshikimate (rxn01743; conditional)
NADPH + O2 + H+ + 4-Coumaroylshikimate => H2O + NADP + 5-O-Caffeoylshikimic acid (rxn07118; conditional)
CoA + 5-O-Caffeoylshikimic acid <=> Caffeoyl-CoA + Shikimate (rxn05137; conditional)
3 H+ + 3 Malonyl-CoA + Caffeoyl-CoA => 4 CoA + 3 CO2 + Eriodictyol chalcone (rxn07778; conditional)
Eriodictyol chalcone <=> Eriodictyol (rxn07781; gapfilling)
NADPH + O2 + H+ + Eriodictyol => H2O + NADP + Dihydrotricetin (rxn03353; conditional)
O2 + 2-Oxoglutarate + Dihydrotricetin => CO2 + Succinate + Ampelopsin (rxn03414; conditional)
O2 + 2-Oxoglutarate + Naringenin => CO2 + Succinate + Aromadendrin (rxn01767; conditional)
O2 + 2-Oxoglutarate + Naringenin => H2O + CO2 + Succinate + Apigenin (rxn01768; conditional)
NADPH + O2 + H+ + Apigenin => H2O + NADP + Luteolin (rxn04392; conditional)
UDP-glucose + Naringenin <=> UDP + Prunin (rxn02074; conditional)
UDP-L-rhamnose + Prunin <=> UDP + Naringin (rxn04635; conditional)
O2 + 2-Oxoglutarate + Dihydrotricetin => H2O + CO2 + Succinate + Tricetin (rxn04406; conditional)
Isoliquiritigenin <=> Liquiritigenin (rxn04411; conditional)
O2 + 2-Oxoglutarate + Liquiritigenin => CO2 + Succinate + Garbanzol (rxn07786; conditional)
NADPH + H+ + Naringenin <=> NADP + Apiforol (rxn04462; conditional)
NADPH + 4 H+ + 3 Malonyl-CoA + 4-Coumaroyl-CoA => H2O + NADP + 4 CoA + 3 CO2 + Isoliquiritigenin (rxn07219; conditional)
NADPH + O2 + H+ + Liquiritigenin => H2O + NADP + Butin (rxn07792; conditional)
DMAPP + Isosalipurpol => PPi + H+ + Desmethylxanthohumol (rxn07793; gapfilling)
UDP-glucose + Isosalipurpol <=> UDP + Phlorizin chalcone (rxn07803; conditional)
O2 + 2-Oxoglutarate + Pinocembrin => H2O + CO2 + Succinate + Chrysin (rxn07870; conditional)